Reactions and enzymes of one metabolic pathway
- jasmonoyl-L-amino acid ligase (EC 6.3.2.52) [Arabidopsis thaliana JAR1]: ATP + (-)-jasmonate + L-Ile = AMP + diphosphate + jasmonoyl-L-Ile
   note: natural substrates
   ids: MetaCyc RXN-10455,RXN-18359; BRENDA BS442289,BS443074
-  (EC 6.3); jasmonoyl-L-amino acid ligase (EC 6.3.2.52) [Arabidopsis thaliana JAR1]: ATP + (-)-jasmonate + L-Leu = AMP + diphosphate + jasmonoyl-L-Leu
   note: There is evidence that this reaction takes place in vitro in Arabidopsis thaliana, and JA-Leu is a naturally occurring compound |CITS: [18247047][15258265]|.; natural substrates
   ids: MetaCyc RXN-10437,RXN-10459; BRENDA BS443076
-  (EC 6.3); jasmonoyl-L-amino acid ligase (EC 6.3.2.52) [Arabidopsis thaliana JAR1]: ATP + (-)-jasmonate + L-Val = AMP + diphosphate + jasmonoyl-L-Val
   note: There is evidence that this reaction takes place in vitro in Arabidopsis thaliana, and (-)-JA-L-Val is a naturally occurring compound |CITS: [18247047][15258265][19349968]|.; There is evidence that this reaction takes place in vitro in Arabidopsis thaliana, and JA-Val is a naturally occurring compound |CITS: [18247047][15258265]|.; natural substrates
   ids: MetaCyc RXN-10436,RXN-10457; BRENDA BS443078
- jasmonoyl-L-amino acid ligase (EC 6.3.2.52) [Arabidopsis thaliana JAR1]: jasmonate + L-glutamine + ATP = jasmonoyl-glutamine + AMP + diphosphate + H+
   note: Although this reaction has not been observed, both JA and JA-Gln have been detected in |FRAME:TAX-49451| |CITS: [17273867]|.; natural substrates
   ids: MetaCyc RXN-10449
Gene names in square brackets are Swiss-Prot proteins with that EC number.

Pathway: jasmonoyl-amino acid conjugates biosynthesis II (MetaCyc pathway; reactions matched in BKMS-react)